A compound

Properties:
- Formula: C16H14N2O
- Exact mass: 250.1106
- Mol weight: 250.29

Classification:
- Phytochemical compounds > Alkaloids > Alkaloids derived from tryptophan and anthranilic acid > Quinazoline alkaloids

The compound described above: Glycophymoline
KEGG compound C10687

Cross-references:
- CAS: 72361-61-6
- PubChem: 12870
- ChEBI: 5480
- KNApSAcK: C00002167
- J-GLOBAL: J2.774.593H
